MNXR163871: marinolic acid:CoA ligase (AMP-forming)

Reaction: diphosphate (MNXM11) + AMP (MNXM728294) + Marinoloyl-CoA (MNXM743713) = ATP (MNXM3) + Marinolic acid (MNXM743712)
Not balanced or not checked.
Compounds:
- diphosphate (MNXM11; chebi:33019), HO7P2, charge -3, SMILES [H]OP(=O)([O-])OP(=O)([O-])[O-]
- AMP (MNXM728294; chebi:456215), C10H12N5O7P, charge -2, SMILES NC1=NC=NC2=C1N=CN2[C@@H]1O[C@H](COP(=O)([O-])[O-])[C@@H](O)[C@H]1O
- Marinoloyl-CoA (MNXM743713; keggC:C22212), C46H75N7O23P3S*, charge 0, SMILES [*]C(/C(C)=C/C(=O)OCCCCCCCC(=O)SCCNC(=O)CCNC(=O)[C@H](O)C(C)(C)COP(=O)(O)OP(=O)(O)OC[C@H]1O[C@@H](N2C=NC3=C2N=CN=C3N)[C@H](O)[C@@H]1OP(=O)(O)O)[C@@H]1OC[C@H](C/C=C/[C@@H](C)[C@H](C)O)[C@@H](O)[C@H]1O
- ATP (MNXM3; chebi:30616), C10H12N5O13P3, charge -4, SMILES NC1=NC=NC2=C1N=CN2[C@@H]1O[C@H](COP(=O)([O-])OP(=O)([O-])OP(=O)([O-])[O-])[C@@H](O)[C@H]1O
- Marinolic acid (MNXM743712; keggC:C22211), C25H41O8*, charge 0, SMILES [*]C(/C(C)=C/C(=O)OCCCCCCCC(=O)O)[C@@H]1OC[C@H](C/C=C/[C@@H](C)[C@H](C)O)[C@@H](O)[C@H]1O
EC numbers: 6.2.1.60 (marinolic acid--CoA ligase)

The same reaction in each source database:
- KEGG R12494 (marinolic acid:CoA ligase (AMP-forming)): ATP + Marinolic acid <=> AMP + Diphosphate + Marinoloyl-CoA
